L-leucine biosynthesis in Salmonella schwarzengrund (strain CVM19633)

Class: Amino-acid biosynthesis

Sub-pathway: L-leucine from 3-methyl-2-oxobutanoate
Step 1 of 4: 2-isopropylmalate synthase, gene leuA (SeSA_A0129), UniProt B4TWW1, EC 2.3.3.13
  3-methyl-2-oxobutanoate + acetyl-CoA + H2O = (2S)-2-isopropylmalate + CoA + H(+) [RHEA:21524]
  Cofactors: Mn(2+)
  Location: Cytoplasm
  Function: Catalyzes the condensation of the acetyl group of acetyl-CoA with 3-methyl-2-oxobutanoate (2-ketoisovalerate) to form 3-carboxy-3-hydroxy-4-methylpentanoate (2-isopropylmalate).
  Evidence for the pathway: by sequence model
Step 2 of 4: 3-isopropylmalate dehydratase large subunit, gene leuC (SeSA_A0127), UniProt B4TWV9, EC 4.2.1.33
  (2R,3S)-3-isopropylmalate = (2S)-2-isopropylmalate [RHEA:32287]
  Cofactors: [4Fe-4S] cluster
  Function: Catalyzes the isomerization between 2-isopropylmalate and 3-isopropylmalate, via the formation of 2-isopropylmaleate.
  Evidence for the pathway: by sequence model
Step 2 of 4: 3-isopropylmalate dehydratase small subunit, gene leuD (SeSA_A0126), UniProt B4TWV8, EC 4.2.1.33
  (2R,3S)-3-isopropylmalate = (2S)-2-isopropylmalate [RHEA:32287]
  Evidence for the pathway: by sequence model
